MNXR200208: reaction in the MetaNetX namespace

Reaction: 11-Carbonyl-20beta-hydroxycucurbitadienol (MNXM1556133) + an oxidized flavin (MNXM729100) + H2O (WATER) = a reduced flavin (MNXM728238) + O2 (MNXM735438) + 11-oxocucurbitadienol (MNXM745667)
Not balanced or not checked.
Compounds:
- 11-Carbonyl-20beta-hydroxycucurbitadienol (MNXM1556133; keggC:C22436), C30H48O3, charge 0, SMILES CC(C)=CCC[C@](C)(O)[C@H]1CC[C@@]2(C)[C@@H]3CC=C4[C@@H](CC[C@H](O)C4(C)C)[C@]3(C)C(=O)C[C@]12C
- an oxidized flavin (MNXM729100; chebi:60531), C12H8N4O2*, charge -1, SMILES [*]N1C2=CC(C)=C(C)C=C2N=C2C(=O)[N-]C(=O)N=C21
- H2O (WATER; mnx:WATER), H2O, charge 0, SMILES [H]O[H]
- a reduced flavin (MNXM728238; chebi:62787), C12H11N4O2*, charge 0, SMILES [*]N1C2=CC(C)=C(C)C=C2NC2=C1NC(=O)NC2=O
- O2 (MNXM735438; chebi:15379), O2, charge 0, SMILES O=O
- 11-oxocucurbitadienol (MNXM745667; chebi:138973), C30H48O2, charge 0, SMILES CC(C)=CCC[C@@H](C)[C@H]1CC[C@@]2(C)[C@@H]3CC=C4[C@@H](CC[C@H](O)C4(C)C)[C@]3(C)C(=O)C[C@]12C
EC numbers: 1.14.14

The same reaction in each source database:
- MetaCyc RXN-23685: 11-oxocucurbitadienol + a reduced [NADPH-hemoprotein reductase] + dioxygen => 20beta-hydroxy-11-oxocucurbitadienol + an oxidized [NADPH-hemoprotein reductase] + H2O
